NIT2 (Homo sapiens): relations recorded in KEGG
Pathway Commons derived these pairs by rule from the database's reactions. Any PMIDs belong to those reactions, and may not test the pair.

NIT2 catalyses a step that precedes the step catalysed by AASS; ABAT; ADA; AMT; AOC2; AOC3; ASPG; BBOX1; BCAT2; CTPS1; DAO; DLD; DLST; FTCD; GLDC; GMPS; GOT1; GOT2; HAL; HMBS; IDH1; IDH2; IDH3A; IDH3B; IDH3G.
NIT2 catalyses a step that precedes the step catalysed by IL4I1; KYAT1; L2HGDH; LDHAL6A; MAOA; MAOB; MDH1; ME2; ME3; NADSYN1; NOS3; OAT; OGDH; OGDHL; P4HA1; P4HA2; P4HA3; PC; PCK2; PLOD1; PLOD2; PLOD3; PSAT1; SHMT1; TAT.
NIT2 catalyses a step that precedes the step catalysed by TMLHE; UPB1.